Drug: Levomilnacipran (USAN/INN)
KEGG drug D10072

## Properties
  Formula: C15H22N2O
  Exact mass: 246.1732
  Mol weight: 246.35

## Efficacy
  Antidepressant, Serotonin-noradrenaline reuptake inhibitor (SNRI)

## Targets
  SLC6A4 (HTT)
  SLC6A2 (NAT1)

## Pathways of the targets
  Synaptic vesicle cycle (hsa04721)
  Serotonergic synapse (hsa04726)

## Classification
  Anatomical Therapeutic Chemical (ATC) classification > N NERVOUS SYSTEM > N06 PSYCHOANALEPTICS > N06A ANTIDEPRESSANTS > N06AX Other antidepressants > N06AX28 Levomilnacipran
  Target-based classification of drugs > Transporters > Solute carrier family > SLC6 > SLC6A2 (NAT1)
  Target-based classification of drugs > Transporters > Solute carrier family > SLC6 > SLC6A4 (HTT)

## Comment
  selective serotonin norepinephrine reuptake inhibitor (SNRI)
  ATC code: N06AX28
  Chemical structure group: DG01387
  Product (DG01387): D10133<US>

## Cross-references
  CAS: 96847-55-1
  PubChem: 135626792
  LigandBox: D10072
